Data on one enzyme class from the literature (BRENDA)

Substrates and products:
- the enzyme is specific for the transfer of D-xylose and D-glucuronate. The enzyme is capable of synthesizing [3-alpha-D-xylosyl-(1->3)-beta-D-glucuronyl-1-] repeats; Mus musculus [Inamori 2013]
- UDP-alpha-D-glucuronate + 4-methylumbelliferyl alpha-D-xylosyl-(1->3)-beta-D-glucuronate -> UDP + 4-methylumbelliferyl beta-D-glucuronosyl-(1->3)-alpha-D-xylosyl-(1->3)-beta-D-glucuronate; Mus musculus [Inamori 2013]
- UDP-alpha-D-glucuronate + 4-nitrophenyl alpha-D-xyloside -> UDP + 4-nitrophenyl beta-D-glucuronyl-(1->3)-alpha-D-xyloside; Mus musculus [Inamori 2013]
- UDP-alpha-D-glucuronate + 4-nitrophenyl alpha-D-xyloside -> UDP + 4-nitrophenyl beta-D-glucuronyl-(1->3)-alpha-D-xyloside (glucuronosyltransferase activity of the bifunctional enzyme); Homo sapiens [Inamori 2012]
- UDP-alpha-D-xylose + 4-methylumbelliferyl beta-D-glucuronate -> UDP + 4-methylumbelliferyl alpha-D-xylosyl-(1->3)-beta-D-glucuronate; Mus musculus [Inamori 2013]
- UDP-alpha-D-xylose + 4-methylumbelliferyl beta-D-glucuronate -> UDP + 4-methylumbelliferyl alpha-D-xylosyl-(1->3)-beta-D-glucuronate (xylosyltransferase activity of the bifunctional enzyme); Homo sapiens [Inamori 2012]

Function:
- physiological function (enzyme acts as a bifunctional glycosyltransferase, with both xylosyltransferase and glucuronyltransferase activities, producing repeating units of [3-alpha-D-xylosyl-(1->3)-beta-D-glucuronyl-1-]. LARGE synthesizes the polymer on the O-mannosyl glycan of alpha-dystroglycan in vivo. The LARGE-synthesized, negatively charged glycan on alpha-dystroglycan likely binds to laminin through electrostatic associations with these basic patches); Homo sapiens [Inamori 2012]

Localisation:
- membrane; Mus musculus [Inamori 2013]

Variants:
- expression of a secreted form that lack the transmembrane domain; Mus musculus [Inamori 2013]
- D242N/D244N (glucuronyltransferase activity is comparable to that in wild type, whereas xylosyltransferase activity is undetectable); Homo sapiens [Inamori 2012]
- D563N/D565N (glucuronyltransferase activity is comparable to that in wild type, whereas xylosyltransferase activity is undetectable); Homo sapiens [Inamori 2012]

pH optimum:
- 5 (xylosyltransferase activity, recombinant protein lacking the transmembrane domain); Mus musculus [Inamori 2013]
- 5.5 (glucuronyltransferase activity, recombinant protein lacking the transmembrane domain); Mus musculus [Inamori 2013]
- 5.5-8 (glucuronyltransferase activity, recombinant protein lacking the transmembrane domain); Mus musculus [Inamori 2013]
- 5.5-9 (xylosyltransferase activity, recombinant protein lacking the transmembrane domain); Mus musculus [Inamori 2013]

Cloning:
- expression in HEK-293 cell; Homo sapiens [Inamori 2012]

Enzyme: EC 2.4.1.B80: alpha-dystroglycan glucuronosyltransferase.
Protein:
- LARGE1 (O95461) (bifunctional glycosyltransferase, with both xylosyltransferase and glucuronyltransferase activities); Homo sapiens [Inamori 2012]
- Large2 (Q5XPT3), Large1 (Q9Z1M7) (Large2 (Q5XPT3): isoform LARGE2; Large1 (Q9Z1M7): isoform LARGE1); Mus musculus [Inamori 2013]
Names used:
- LARGE1; Mus musculus, Homo sapiens [Inamori 2013, Inamori 2012]
- like-acetylglucosaminyltransferase; Homo sapiens [Inamori 2012]

References:
[Inamori 2013] Inamori, K.; Hara, Y.; Willer, T.; Anderson, M.E.; Zhu, Z.; Yoshida-Moriguchi, T.; Campbell, K.P. Xylosyl- and glucuronyltransferase functions of LARGE in alpha-dystroglycan modification are conserved in LARGE2 (2013), Glycobiology, 23, 295-302 .
[Inamori 2012] Inamori, K.; Yoshida-Moriguchi,T.; Hara, Y.; Anderson, M.E.; Yu, L.; Campbell, K.P. Dystroglycan function requires xylosyl- and glucuronyltransferase activities of LARGE (2012), Science, 335, 93-96 .